Possible Homo sapiens genes, matched automatically to the figure's text: EGF, JAK3, CCR2, CCR3, PIK3CD, SRC, CDKN1A, CDKN1B, CDK2, IL6, IL6R, EGFR

Caption: Chemokine signaling pathway and PI3K-Akt signaling pathway influenced by esaxerenone. The red nodes represent the hub genes; the other nodes are the genes of pathway
Paper: Esaxerenone Protects against Diabetic Cardiomyopathy via Inhibition of the Chemokine and PI3K-Akt Signaling Pathway. Ziyue Li, et al. Biomedicines. 2023 Dec;11(12). PMC10741975, F7
Pathway figure: Chemokine signaling pathway and PI3K-Akt signaling pathway influenced by esaxerenone
